MNXR177280: RXN-8692.c

Reaction: Lupanine = Aphylline
Mass and charge balanced.

The same reaction in each source database:
- ModelSEED rxn25075 (RXN-8692.c): Aphylline = Lupanine
